Pathway: thiamine diphosphate biosynthesis
Organism: Shewanella piezotolerans (strain WP3 / JCM 13877)

Class: Cofactor biosynthesis

Member: Thiazole synthase, gene thiG (swp_2335), UniProt B8CNW1, EC 2.8.1.10
  [ThiS sulfur-carrier protein]-C-terminal-Gly-aminoethanethioate + 2-iminoacetate + 1-deoxy-D-xylulose 5-phosphate = [ThiS sulfur-carrier protein]-C-terminal Gly-Gly + 2-[(2R,5Z)-2-carboxy-4-methylthiazol-5(2H)-ylidene]ethyl phosphate + 2 H2O + H(+) [RHEA:26297]
  Location: Cytoplasm
  Evidence for the pathway: by sequence model
Member: tRNA sulfurtransferase, gene thiI (swp_3614), UniProt B8CQH4, EC 2.8.1.4
  [ThiI sulfur-carrier protein]-S-sulfanyl-L-cysteine + a uridine in tRNA + 2 reduced [2Fe-2S]-[ferredoxin] + ATP + H(+) = [ThiI sulfur-carrier protein]-L-cysteine + a 4-thiouridine in tRNA + 2 oxidized [2Fe-2S]-[ferredoxin] + AMP + diphosphate [RHEA:24176]
  [ThiS sulfur-carrier protein]-C-terminal Gly-Gly-AMP + S-sulfanyl-L-cysteinyl-[cysteine desulfurase] + AH2 = [ThiS sulfur-carrier protein]-C-terminal-Gly-aminoethanethioate + L-cysteinyl-[cysteine desulfurase] + A + AMP + 2 H(+) [RHEA:43340]
  Location: Cytoplasm
  Function: Catalyzes the ATP-dependent transfer of a sulfur to tRNA to produce 4-thiouridine in position 8 of tRNAs, which functions as a near-UV photosensor. Also catalyzes the transfer of sulfur to the sulfur carrier protein ThiS, forming ThiS-thiocarboxylate. This is a step in the synthesis of thiazole, in the thiamine biosynthesis pathway. The sulfur is donated as persulfide by IscS.
  Evidence for the pathway: by sequence model
